# AKT3
Organism: Homo sapiens

Complexes listed under this subunit:
AKT3 x8 [PDB; PDB:2x18, PDB:8zxw]